Caption: Notch signaling pathway (A) Structures of Notch receptors and ligands in mammals.Numbers in the EGF repeats indicate the number of EGF domains in human NOTCH1, Jagged1 and DLL1. ANK, ankyrin repeats; DLL, Delta-like protein; DSL, Delta/Serrate/LAG-2 domain; EGF, Epidermal growth factor; HD, heterodimerization domain; JSD, Jagged Serrate domain; LNR, Lin-Notch repeats; PDZL, PDZ ligand domain; PDZ, post-synaptic density protein; PEST, proline, glutamic acid, serine, and threonine degradation domain; RAM, Rbp-associated molecule domain; SP, signal peptide; TAAD, transactivation domain; TM, transmembrane; vWFC, von Willebrand factor type C domain. (B) Notch activation pathway is illustrated.
Paper: Congenital diseases caused by defective O-glycosylation of Notch receptors. Yuko Tashima, et al. Nagoya J Med Sci. 2018 Aug;80(3):299-307. PMC6125653, F1
Pathway figure: Notch signaling pathway (A) Structures of Notch receptors and ligands in mammals.Numbers in the EGF repeats indicate the number of EGF domains in human NOTCH1, Jagged1 and DLL1
